Guard Cell Abscisic Acid Signaling (SBML model, repository sybila/bn-ck-analysis) (part 1 of 2)

Publication: PMID 16968132

Plants both lose water and take in carbon dioxide through microscopic stomatal pores, each of which is regulated by a surrounding pair of guard cells. During drought, the plant hormone abscisic acid (ABA) inhibits stomatal opening and promotes stomatal closure, thereby promoting water conservation. Dozens of cellular components have been identified to function in ABA regulation of guard cell volume and thus of stomatal aperture, but a dynamic description is still not available for this complex process. Here we synthesize experimental results into a consistent guard cell signal transduction network for ABA-induced stomatal closure, and develop a dynamic model of this process. Our model captures the regulation of more than 40 identified network components, and accords well with previous experimental results at both the pathway and whole-cell physiological level. By simulating gene disruptions and pharmacological interventions we find that the network is robust against a significant fraction of possible perturbations. Our analysis reveals the novel predictions that the disruption of membrane depolarizability, anion efflux, actin cytoskeleton reorganization, cytosolic pH increase, the phosphatidic acid pathway, or K(+) efflux through slowly activating K(+) channels at the plasma membrane lead to the strongest reduction in ABA responsiveness. Initial experimental analysis assessing ABA-induced stomatal closure in the presence of cytosolic pH clamp imposed by the weak acid butyrate is consistent with model prediction. Simulations of stomatal response as derived from our model provide an efficient tool for the identification of candidate manipulations that have the best chance of conferring increased drought stress tolerance and for the prioritization of future wet bench analyses. Our method can be readily applied to other biological signaling networks to identify key regulatory components in systems where quantitative information is limited.

Compartments: extracellular; cytosol

Species
- ERA1: symbol S_2; in extracellular; fixed. Farnesyltransferase subunit beta [Arabidopsis thaliana (thale cress)]
- ABH1: symbol S_14; in extracellular; fixed. Nuclear cap-binding protein subunit 1 Part of a cap binding complex that binds the 5' mRNA cap.
- GCR1: symbol S_28; in extracellular; fixed. G-protein-coupled receptor 1 [Arabidopsis thaliana (thale cress)]
- ABA: symbol S_43; in extracellular; fixed. Abscisic Acid Molecular Formula: C15
- RCN1: symbol S_1; in cytosol; initial 0; levels 0-1. Serine/threonine-protein phosphatase 2A regulatory subunit A alpha isoform [Arabidopsis thaliana (thale cress)]
- Ca2_c: symbol S_3; in cytosol; initial 0; levels 0-1. Represents CA2+ increase in the cytosol [1].
- PEPC: symbol S_4; in cytosol; initial 0; levels 0-1. Phosphoenolpyruvate carboxylase UniProt ID: Q9MAH0 Gene Name: PPC1
- InsP3: symbol S_5; in cytosol; initial 0; levels 0-1. Inositol 1,4,5-triphosphate PubChem ID: 55310
- InsPK: symbol S_6; in cytosol; initial 0; levels 0-1. Inositol polyphosphate multikinase alpha UniProt ID: Q9LY23
- HTPase: symbol S_7; in cytosol; initial 0; levels 0-1. H(+)-ATPase 1 [Arabidopsis thaliana (thale cress)] UniProt ID: P20649
- ADPRc: symbol S_8; in cytosol; initial 0; levels 0-1. ADP Ribose Cyclase (Homo sapiens) UniProt ID: P28907 Gene Name: CD38 Gene ID: 952
- Ca2_ATPase: symbol S_9; in cytosol; initial 0; levels 0-1. Represents Ca2+ and Ca2+/H+ antiporters responsible for Ca2+ efflux at the plasma membrane [1]. Includes: Calcium-transporting ATPase 1 UniProt ID: Q37145 Gene Name: ACA1
- ROP2: symbol S_10; in cytosol; initial 0; levels 0-1. Rac-like GTP-binding protein ARAC4 [Arabidopsis thaliana (thale cress)]
- RAC1: symbol S_11; in cytosol; initial 0; levels 0-1. Ras-related C3 botulinum toxin substrate 1 (rho family, small GTP binding protein
- KEV: symbol S_12; in cytosol; initial 0; levels 0-1. K+ efflux from the vacuole to the cytosol  [1].
- PLC: symbol S_13; in cytosol; initial 0; levels 0-1. Phosphoinositide phospholipase C 1 [Arabidopsis thaliana (thale cress)] Uniprot ID: Q39032
- Malate: symbol S_15; in cytosol; initial 0; levels 0-1. Malate PubChem ID:
- NOS: symbol S_16; in cytosol; initial 0; levels 0-1
- SphK: symbol S_17; in cytosol; initial 0; levels 0-1. Sphingosine Kinase UniProt ID: Q9NYA1 Gene Name: SPHK1 Gene
- CIS: symbol S_18; in cytosol; initial 0; levels 0-1. Ca2+ influx to the cytosol from intracellular stores [1].
- NIA12: symbol S_19; in cytosol; initial 0; levels 0-1. Represents nitrate reductase [1], either: Nitrate Reductase 1 (Arabidopsis thaliana) UniProt ID: P11832
- InsP6: symbol S_20; in cytosol; initial 0; levels 0-1. Inositol hexaphosphate PubChem ID:
- KOUT: symbol S_21; in cytosol; initial 0; levels 0-1. K+ efflux through slowly activating outwardly-rectifying K+ channels at the plasma membrane [1].
- GC: symbol S_22; in cytosol; initial 0; levels 0-1. Guanosine cyclase May be membrane bound, or soluble to the cytosol. Many channel proteins also have guanosine cyclase activity in plants. In humans, soluble GC is a heterodimeric protein composed of one alpha subunit and one beta subunit.
- cGMP: symbol S_23; in cytosol; initial 0; levels 0-1. Cyclic GMP PubChem ID:
- pH: symbol S_24; in cytosol; initial 0; levels 0-1. Represents pH Phagocytosis (mouse) in coninfection for more info: http://www.ncbi.nlm.nih.gov/mesh/68010587 PH protein in the Drosophila segmentation model (2013)
- Atrboh: symbol S_25; in cytosol; initial 0; levels 0-1. NADPH oxidase respiratory burst oxidase UniProt ID: O48538
- AnionEM: symbol S_26; in cytosol; initial 0; levels 0-1. Represents anion efflux at the plasma membrane [1].
- ROP10: symbol S_27; in cytosol; initial 0; levels 0-1. Rac-like GTP-binding protein ARAC8 [Arabidopsis thaliana(thale cress)] UniProt ID: Q9SU67
- ABI1: symbol S_29; in cytosol; initial 0; levels 0-1. Represents two protein phosphatases [1]: Protein Phosphatase 2C
- PLD: symbol S_30; in cytosol; initial 0; levels 0-1. Uniprot ID: Q13393 Uniprot ID: O14939 Uniprot ID: Q8N7P1 Uniprot ID: Q8IV08
- Actin: symbol S_31; in cytosol; initial 0; levels 0-1. Actin (Homo sapiens) Uniprot ID: P60709 Gene Name: ACTB Gene ID: 60